Text mining of the figure suggests these Homo sapiens genes: PDK1, MTOR, RICTOR, HIF1A, EIF4B, TSC1, RHEB, TSC2, EIF4E, STAT3, LEPR

Caption: Mammalian target of rapamycin (mTOR) signalling pathway for gene expression in the kidney of fetuses of nutrient-restricted (NR) versus control (CON) mothers half-way through gestation Green boxes denote genes down-regulated in NR samples; red boxes denote genes up-regulated in NR samples; grey/lack boxes denote genes that were similarly expressed between CON and NR samples; black/white boxes denote genes not detected on the human genechip with baboon RNA generated probe. Pathway steps requiring protein phosphorylation are denoted by ‘+p’ in a yellow circle. Pathway activation steps are denoted by arrows and pathway inhibition steps are indicated by a vertical line at the end of the pathway line. The order of analysis of pathway components is denoted by circled numbers 1, 2, 3, 4, 5, 6a, 6b, 6c and 6d (the mTOR pathway was modified from http://www.KEGG.org).
Paper: Non-human primate fetal kidney transcriptome analysis indicates mammalian target of rapamycin (mTOR) is a central nutrient-responsive pathway. Mark J Nijland, et al. J Physiol. 2007 Mar 15;579(Pt 3):643-656. PMC2151384, F2
Pathway figure: CON and NR samples; black/white boxes denote genes not detected on the human genechip with baboon RNA generated probe
